(4E)-9,11-dihydroxy-4-methyl-triacont-4-en-3-one (cpd34818) in ModelSEED biochemistry

formula C31H60O3, charge 0, mass 480.813; SMILES CCCCCCCCCCCCCCCCCCC[C@@H](O)C[C@H](O)CCC/C=C(\C)C(=O)CC; InChIKey FSFSAWWYMXMNNZ-CHDJCBDRSA-N

Synonyms: C31-phthiodiolenone A

MetaCyc CPD-18636

Formed in:
- H+ + (4E,9R,11R)-9,11-dihydroxy-2,4-dimethyl-3-oxotriacont-4-enoate => CO2 + (4E)-9,11-dihydroxy-4-methyl-triacont-4-en-3-one (rxn40650, EC 4.1.1.M4)
Consumed in:
- NADPH + H+ + (4E)-9,11-dihydroxy-4-methyl-triacont-4-en-3-one => NADP + 9,11-dihydroxy-4-methyl-triacontan-3-one (rxn41890)